Caption: Receptor-dependent and independent actions of PGJ2. Some of the PGJ2 effects are receptor mediated. The DP2 receptor, which is a G protein–coupled receptor (GPCR) for PGD2, is coupled to Gi, thus decreasing cAMP levels and increasing intracellular calcium. DP2 activation is linked to neuronal injury. We established that the peptide PACAP, which binds to its PAC1R receptor and increases cAMP, prevents some of the adverse effects of PGJ2. The nuclear receptor PPARγ is a transcription factor. PPARγ activation is associated with anti-inflammatory and neuroprotective signaling. Moreover, unlike most prostaglandins, PGJ2 and its metabolites (Δ12-PGJ2 and 15d-PGJ2) have a cyclopentenone ring with reactive α,β-unsaturated carbonyl groups (red star) that mediate their receptor-independent effects. Through S-alkylation, these groups form covalent Michael adducts with free sulfhydryls in cysteine residues in glutathione and cellular proteins. This covalent posttranslational modification by PGJ2 in the brain represents a novel pathologic change and could play a critical role in neurodegeneration in AD and PD. Pathologically activated therapeutics (PATs) are small molecules that become chemically activated at sites of tissue injury undergoing oxidative stress. These PATs are postulated to counteract the effects of electrophiles such as PGJ2, by activating the Keap1/Nrf2/ARE transcription pathway. Activation of the latter pathway induces the synthesis of endogenous antioxidant phase 2 enzymes that protect against oxidative and electrophilic stresses.
Paper: Prostaglandin J2: a potential target for halting inflammation-induced neurodegeneration. Maria E. Figueiredo-Pereira, et al. Ann N Y Acad Sci. ;1363(1):125-137. PMC4801700, Figure 2
Pathway figure: Receptor-dependent and independent actions of PGJ2
